Regulog: KojR - Thermoanaerobacterales
Species: Thermoanaerobacterales
Database: RegPrecise 3
Biological process: Kojibiose utilization
Effector: Kojibiose
Regulator family: LacI
Regulator type: Transcription factor
Regulation mode: repressor
Genomes: Thermoanaerobacter ethanolicus X514 (6 genes); Thermoanaerobacter italicus Ab9 (6 genes); Thermoanaerobacter tengcongensis MB4 (6 genes); Caldicellulosiruptor saccharolyticus DSM 8903 (6 genes); Anaerocellum thermophilum DSM 6725 (6 genes)
Most common sites: CAACCAAAACGTTTTGGAAA, TATTGAAAACAATTCGAAAA, TACCCAAAACGTTTCGGATA, TATCCAAAACGTTTCGGATA, TAACCAAAACGTTTTGGGAA, CATCCAAAACGTTTCGGATA

Regulated gene orthologs, most conserved first:
- kojP (Kojibiose phosphorylase (EC 2.4.1.230)): 5 of 5 genomes (Teth514_2202, Thit_0754, TTE0798, Csac_0439, Athe_0398)
- kojE (Kojibiose ABC transporter, substrate-binding protein): 5 of 5 genomes (Teth514_2201, Thit_0755, TTE0799, Csac_0440, Athe_0399)
- kojF (Kojibiose ABC transporter, permease protein 1): 5 of 5 genomes (Teth514_2200, Thit_0756, TTE0800, Csac_0441, Athe_0400)
- kojG (Kojibiose ABC transporter, permease protein 2): 5 of 5 genomes (Teth514_2199, Thit_0757, TTE0801, Csac_0442, Athe_0401)
- pgmB (Beta-phosphoglucomutase (EC 5.4.2.6)): 5 of 5 genomes (Teth514_2198, Thit_0758, TTE0802, Csac_0438, Athe_0397)
- kojR (Kojibiose utilization transcriptional regulator KojR, LacI family): 5 of 5 genomes (Teth514_2203, Thit_0753, TTE0797, Csac_0443, Athe_0402)
